Cchcr1 (MGI:MGI:2385321)
GO-CAM causal activity model. Organism: Mus musculus.

Annotated activities:
- Cchcr1 acts causally upstream of or within protein export from nucleus [direct assay: PMID 16141233]
- Cchcr1 has protein binding; input Polr2c [physical interaction: PMID 16141233]
Other statements:
- Cchcr1 (located in cytoplasm) [direct assay: PMID 16141233]